Reactions recorded in ECMDB (Escherichia coli K-12 MG1655)

Hydrogen ion + Hexanoyl-ACP (n-C6:0ACP) + Malonyl-[acyl-carrier protein] => 3 -Oxooctanoyl-[acyl-carrier protein] + acyl carrier protein + Carbon dioxide (PMID 21988831)
Hydrogen ion + Malonyl-[acyl-carrier protein] + Myristoyl-ACP (n-C14:0ACP) => 3 -Oxohexadecanoyl-[acyl-carrier protein] + acyl carrier protein + Carbon dioxide (PMID 21988831)
Hydrogen ion + Malonyl-[acyl-carrier protein] + Octanoyl-ACP (n-C8:0ACP) => 3 -Oxodecanoyl-[acyl-carrier protein] + acyl carrier protein + Carbon dioxide (PMID 21988831)
Acetyl-CoA + Octanoyl-CoA <=> 3-Oxodecanoyl-CoA + Coenzyme A (R03778; PMID 21988831)
Acetyl-CoA + Butyryl-CoA <=> 3-Oxohexanoyl-CoA + Coenzyme A (PMID 21988831)
Acetyl-CoA + Tetradecanoyl-CoA <=> 3-Oxohexadecanoyl-CoA + Coenzyme A (R03991; PMID 21988831)
Acetyl-CoA + Hexanoyl-CoA <=> 3-Oxooctanoyl-CoA + Coenzyme A (R04747; PMID 21988831)
Acetyl-CoA + Lauroyl-CoA <=> 3-Oxotetradecanoyl-CoA + Coenzyme A (R03858; PMID 21988831)
Acetyl-CoA + Decanoyl-CoA (N-C10:0CoA) <=> 3-Oxododecanoyl-CoA + Coenzyme A (R04742; PMID 21988831)
3-Oxooctadecanoyl-CoA + Coenzyme A <=> Acetyl-CoA + Palmityl-CoA (PMID 21988831)
Deoxyinosine + Phosphate <=> Deoxyribose 1-phosphate + Hypoxanthine (R02748; PMID 21988831)
Deoxyguanosine + Phosphate <=> Deoxyribose 1-phosphate + Guanine (R01969; PMID 21988831)
Guanosine + Phosphate <=> Guanine + Ribose-1-phosphate (PMID 21988831)
Inosine + Phosphate <=> Hypoxanthine + Ribose-1-phosphate (PMID 21988831)
O-Acetylserine + Hydrogen sulfide <=> Acetic acid + L-Cysteine + Hydrogen ion (R00897; PMID 22102590, 21988831)
N-Acetyl-D-glucosamine(anhydrous)N-Acetylmuramyl-tetrapeptide + Water => L-Alanine-D-glutamate-meso-2,6-diaminoheptanedioate-D-alanine + N-Acetyl-D-glucosamine(anhydrous)N-Acetylmuramic acid (PMID 21988831)
N-Acetyl-D-glucosamine(anhydrous)N-Acetylmuramyl-tripeptide + Water => L-alanine-D-glutamate-meso-2,6-diaminoheptanedioate + N-Acetyl-D-glucosamine(anhydrous)N-Acetylmuramic acid (PMID 21988831)
D-Glyceraldehyde 3-phosphate + D-Sedoheptulose 7-phosphate <=> D-Erythrose 4-phosphate + Fructose 6-phosphate (PMID 21988831)
Water + Triphosphate => Hydrogen ion + Phosphate + Pyrophosphate (PMID 21988831)
Adenosine triphosphate + Water + Nickel => ADP + Hydrogen ion + Nickel + Phosphate (PMID 21988831)
Adenosine triphosphate + dUDP <=> ADP + Deoxyuridine triphosphate (R02331; PMID 21988831)
Adenosine triphosphate + CDP <=> ADP + Cytidine triphosphate (R00570; PMID 21988831)
trans-Cinnamic acid + Hydrogen ion + NADH + Oxygen => cis-3-(3-Carboxyethenyl)-3,5-cyclohexadiene-1,2-diol + NAD (R06783; PMID 21988831)
L-Threonine <=> Acetaldehyde + Glycine (R00751; PMID 22102590, 21988831)
2-Ketobutyric acid + Hydrogen ion + Pyruvic acid => 2-Aceto-2-hydroxy-butyrate + Carbon dioxide (R08648; PMID 21988831)
D-Alanine + Pyridoxal 5'-phosphate => Pyridoxamine 5'-phosphate + Pyruvic acid (PMID 21988831)
L-Allothreonine => Acetaldehyde + Glycine (R06171; PMID 22102590, 21988831)
two linked disacharide tetrapeptide murein units (uncrosslinked, middle of chain) => 2 N-Acetyl-D-glucosamine(anhydrous)N-Acetylmuramyl-tetrapeptide (PMID 21988831)
Chorismate <=> Prephenate (R01715; PMID 22102590, 21988831)
D-Erythrose 4-phosphate + Water + Phosphoenolpyruvic acid <=> 2-Dehydro-3-deoxy-D-arabino-heptonate 7-phosphate + Phosphate (R01826; PMID 21988831)
Water + NADP + Succinic acid semialdehyde => 2 Hydrogen ion + NADPH + Succinic acid (R00714; PMID 22102590, 21988831)
gamma-Aminobutyric acid + alpha-Ketoglutarate <=> L-Glutamate + Succinic acid semialdehyde (R01648; PMID 21988831)
Hydrogen ion + 2 Pyruvic acid => (S)-2-Acetolactate + Carbon dioxide (R00226; PMID 21988831)
three disacharide linked murein units (tetrapeptide crosslinked tetrapeptide (A2pm->D-ala), one uncrosslinked tetrapaptide) (middle of chain) => N-Acetyl-D-glucosamine(anhydrous)N-Acetylmuramyl-tetrapeptide + two disacharide linked murein units, tetrapeptide corsslinked tetrapeptide (A2pm->D-ala) (middle of chain) (PMID 21988831)
L-Fuculose 1-phosphate <=> Dihydroxyacetone phosphate + Lactaldehyde + (S)-Lactaldehyde (R02262; PMID 22102590, 21988831)
Water + Pyrophosphate => Hydrogen ion + 2 Phosphate (PMID 21988831)
5 Hydrogen ion + 3 NADPH + Sulfite <=> 3 Water + Hydrogen sulfide + 3 NADP (R00858; PMID 22102590, 21988831)
dATP + Water => Deoxyadenosine monophosphate + Hydrogen ion + Pyrophosphate (PMID 21988831)
dCTP + Water => dCMP + Hydrogen ion + Pyrophosphate (PMID 21988831)
Thymidine 5'-triphosphate + Water => 5-Thymidylic acid + Hydrogen ion + Pyrophosphate (PMID 21988831)
Adenosine triphosphate + Guanosine diphosphate => Adenosine monophosphate + Hydrogen ion + Guanosine 3',5'-bis(diphosphate) (PMID 21988831)
Glucaric acid => 5-Dehydro-4-deoxy-D-glucarate + Water (PMID 21988831)
Water + Hypoxanthine + NAD => Hydrogen ion + NADH + Xanthine (R01768; PMID 22102590, 21988831)
Water + NAD + Xanthine <=> Hydrogen ion + NADH + Uric acid (R02103; PMID 22102590, 21988831)
D-Ribose-5-phosphate <=> D-Ribulose 5-phosphate (R01056; PMID 22102590, 21988831)
D-Erythrose 4-phosphate + Water + NAD <=> 4-Phospho-D-erythronate + 2 Hydrogen ion + NADH (R01825; PMID 22102590, 21988831)
D-Ribose-5-phosphate + Xylulose 5-phosphate <=> D-Glyceraldehyde 3-phosphate + D-Sedoheptulose 7-phosphate (PMID 21988831)
D-Erythrose 4-phosphate + Xylulose 5-phosphate <=> Fructose 6-phosphate + D-Glyceraldehyde 3-phosphate (R01067; PMID 21988831)
Hydrogen ion + Ornithine + L-Ornithine <=> Carbon dioxide + Putrescine + Ethylenediamine (R00670; PMID 22102590, 21988831)
Hydrogen ion + Pyruvaldehyde + NADPH => Acetol + NADP (PMID 21988831)
Tartaric acid <=> Water + Oxalacetic acid (R00339; PMID 22102590, 21988831)
Acetic acid + Adenosine triphosphate <=> Acetylphosphate + ADP (R00315; PMID 22102590, 21988831)
6-Phosphogluconic acid + NADP => D-Ribulose 5-phosphate + Carbon dioxide + NADPH (PMID 22102590)
Water + three disacharide linked murein units (tetrapeptide crosslinked tetrapeptide (A2pm->D-ala) & tetrapeptide corsslinked tetrapeptide (A2pm->D-ala)) (middle of chain) => three disacharide linked murein units (tetrapeptide crosslinked tetrapeptide (A2pm->D-ala), one uncrosslinked tetrapaptide) (middle of chain) (PMID 21988831)
6-Phosphonoglucono-D-lactone + Water => 6-Phosphogluconic acid (PMID 22102590)
Adenosine triphosphate + an acid + [acyl-carrier-protein] => Adenosine monophosphate + Pyrophosphate + acyl-[acyl-carrier-protein] (PMID 22102590)
L-Aspartic acid + Oxoglutaric acid => Oxalacetic acid + L-Glutamate (PMID 22102590)
4-Aminobutyraldehyde + NAD + Water => gamma-Aminobutyric acid + NADH (PMID 22102590)
Adenosine triphosphate + Acetyl-CoA + Carbonic acid => ADP + Inorganic phosphate + Malonyl-CoA (PMID 22102590)
Adenosine triphosphate + biotin-[carboxyl-carrier-protein] + Carbon dioxide => ADP + Inorganic phosphate + carboxy-biotin-[carboxyl-carrier-protein] (PMID 22102590)